Curated chemical-gene interactions, Comparative Toxicogenomics Database
Organism: Carassius auratus

The compound results in decreased activity of protein:
- FAAH (PMID 17592669)

Compound: cyclohexyl carbamic acid 3'-carbamoylbiphenyl-3-yl ester (MeSH C500528)
